PTPRT (Homo sapiens): relations recorded in HumanCyc
These relations were computed from reaction records, so a cited paper may support only one of the underlying steps.

PTPRT catalyses a step that precedes the step catalysed by SELENOO [PMID 30270044]; TPST1 [PMID 9501187]; TPST2.